Three major fates for acetyl CoA produced in neurons
N-Acetylaspartate in the CNS: From Neurodiagnostics to Neurobiology. John R. Moffett, et al. Prog Neurobiol. ;81(2):89-131. PMC1919520, F7

Three major fates for acetyl CoA produced in neurons. Acetyl CoA can be used in neurons for lipid synthesis via the ATP citrate lyase pathway, or energy production via the TCA cycle. When local energy and lipid synthesis demands have been met, a third route of acetyl CoA utilization present in neurons is the Asp-NAT mediated synthesis of NAA using aspartate as co-substrate, followed by export to oligodendrocytes for further metabolism. Pathologies that impair neuronal energetics would be expected to reduce NAA production as acetyl CoA is diverted to energy production and membrane lipid synthesis.
